5-HT4 receptor
Class: G protein-coupled receptor
Family: 5-Hydroxytryptamine receptors
Genes: human HTR4; mouse Htr4; rat Htr4

Ligands:
- Endogenous: 5-hydroxytryptamine (agonist, full agonist; pKi 5.9-7.0; human; PMID 15466450, 9349523, 9603189, 9351641, 10646498, 11218067, 10683202, 11030734, 10821780, 15351779)
- Endogenous: 5-hydroxytryptamine (agonist, full agonist; pKi 7.2; mouse; PMID 8946946)
- Endogenous: 5-hydroxytryptamine (agonist, full agonist; pKi 6.7-8.2; rat; PMID 7796807, 8813606, 9225293)
- Endogenous: 5-hydroxytryptamine (agonist, full agonist; pKd 7.7; rat; PMID 8813606)
- Endogenous: 5-hydroxytryptamine (agonist, full agonist; pKd 8.4-8.8; human; PMID 10646498)
- Approved drug: cisapride (agonist, full agonist; pKi 7.5; mouse; PMID 8946946)
- Approved drug: cisapride (agonist, partial agonist; pKi 6.8-8.0; rat; PMID 8813606, 9225293)
- Approved drug: cisapride (agonist, partial agonist; pKi 6.4-7.4; human; PMID 9349523, 7796807, 10646498, 11218067, 10683202, 11030734)
- Approved drug: metoclopramide (agonist, full agonist; pKi 6.0; mouse; PMID 8946946)
- Approved drug: mosapride (agonist, full agonist; pKi 6.2-6.9; human; PMID 10646498)
- Approved drug: prucalopride (agonist, partial agonist; pKi 7.0-8.6; human; PMID 10646498, 11438309)
- Approved drug: tegaserod (agonist, partial agonist; pKi 7.6-8.4; human; PMID 15466450, 10646498)
- Approved drug: vilazodone (agonist; pIC50 6.6; human; PMID 15341484)
- Approved drug: tropisetron (antagonist; pKi 6.3-7.1; human; PMID 9349523, 11218067)
- Approved drug: tropisetron (antagonist; pKi 6.8; rat; PMID 8813606)
- Approved drug: tropisetron (antagonist; pKi 7.1; mouse; PMID 8946946)
- α-methyl-5-HT (agonist, full agonist; pKi 5.6-6.6; rat; PMID 8813606, 9225293)
- α-methyl-5-HT (agonist, full agonist; pKi 5.8; human; PMID 15466450, 7796807)
- 5-MeOT (agonist, full agonist; pKi 5.6-6.8; human; PMID 9349523, 9603189, 10646498, 11218067, 10683202, 11030734)
- 5-MeOT (agonist, full agonist; pKi 6.3-7.4; rat; PMID 7796807, 8813606, 9225293)
- 5-MeOT (agonist, full agonist; pKi 6.6; mouse; PMID 8946946)
- BIMU 1 (agonist, full agonist; pKi 7.5; mouse; PMID 8946946)
- BIMU 1 (agonist, full agonist; pKi 6.4-8.4; human; PMID 9603189, 10683202, 11030734)
- BIMU 8 (agonist, full agonist; pKi 7.1-7.8; rat; PMID 9225293)
- BIMU 8 (agonist, full agonist; pKi 7.4; mouse; PMID 8946946)
- BIMU 8 (agonist, full agonist, selective; pKi 7.3; human; PMID 9351641)
- ML 10302 (agonist, partial agonist, selective; pKi 7.9-9.0; human; PMID 9603189, 10683202, 11030734, 10821780, 12801225)
- PF-04995274 (agonist, partial agonist; pKi 9.8; human; PMID 22974325)
- RS 57639 (agonist, partial agonist; pKi 8.6-8.9; rat; PMID 9225293)
- RS 67333 (agonist, partial agonist; pKi 8.2-8.7; human; PMID 10683202, 11030734)
- RS67506 (agonist, selective; pEC50 8.8; rat; PMID 8903510)
- SC 53116 (agonist, full agonist; pKi 8.1; mouse; PMID 8946946)
- TD-8954 (agonist, selective; pKi 9.4; human; PMID 23756062)
- [3H]RS 57639 (agonist, partial agonist; pKd 9.3; rat; PMID 9225293)
- capeserod (agonist, partial agonist; pKi 9.2; human; PMID 12130738)
- donecopride (agonist, partial agonist; pKi 8.2; guinea pig; PMID 25157130)
- relenopride (agonist, partial agonist, selective; pKi 8.3; human; PMID 25316608)
- renzapride (agonist, full agonist; pKi 6.6-7.6; rat; PMID 8813606, 9225293)
- renzapride (agonist, full agonist; pKi 6.9; mouse; PMID 8946946)
- renzapride (agonist, full agonist; pKi 5.9-6.8; human; PMID 7796807, 9603189, 9351641, 11218067, 10683202, 11030734)
- velusetrag (agonist, selective; pKi 7.7; human; PMID 22959244, 18415081)
- zacopride (agonist, full agonist; pKi 5.9-6.9; rat; PMID 8813606, 9225293)
- zacopride (agonist, full agonist; pKi 6.7; mouse; PMID 8946946)
- zacopride (agonist, full agonist; pKi 4.9-6.6; human; PMID 7796807, 9603189, 9351641)
- DAU 6285 (antagonist; pKi 7.3; mouse; PMID 8946946)
- DAU 6285 (antagonist; pKi 8.0; human; PMID 9351641)
- GR 113808 (antagonist; pKi 8.4-8.7; rat; PMID 9225293)
- GR 113808 (antagonist; pKi 9.7; mouse; PMID 8946946)
- GR 113808 (antagonist, selective; pKi 9.3-10.3; human; PMID 9349523, 9603189, 9351641, 10646498, 11218067, 11030734, 15351779)
- GR 125487 (antagonist; pKi 10.6; mouse; PMID 8946946)
- GR 125487 (antagonist; pKi 9.8-10.7; human; PMID 9349523, 9351641)
- ML 10375 (antagonist; pKi 8.8-10.0; human; PMID 15466450, 9603189, 10683202, 11030734, 10821780)
- RO 116 1148 (antagonist, inverse agonist; pKi 9.3; mouse; PMID 11976337)
- RS 100235 (antagonist, selective; pKi 8.7-12.2; human; PMID 9351641, 15351779)
- RS 116 0086 (antagonist, inverse agonist; pKi 9.5; mouse; PMID 11976337)
- RS 39604 (antagonist; pKi 8.2-8.7; human; PMID 10683202, 11030734, 15351779)
- SB 203186 (antagonist; pKi 8.7-8.9; human; PMID 11218067)
- SB 204070 (antagonist; pKi 8.9-9.5; rat; PMID 9225293)
- SB 204070 (antagonist, selective; pKi 9.8-10.4; human; PMID 9349523, 10646498, 10683202, 11030734)
- SB 207710 (antagonist; pKi 10.1-10.3; human; PMID 11218067)
- SDZ 205557 (antagonist; pKi 8.1; mouse; PMID 7498967)
- SDZ 205557 (antagonist; pKi 7.6-7.7; rat; PMID 9225293)
- [11C]SB207145 (antagonist; pKd 8.6; human; PMID 21831646)
- [123I]SB 207710 (antagonist; pKd 10.1; pig)
- [3H]GR 113808 (antagonist; pKd 9.7-10.3; human; PMID 9349523, 10646498, 11218067, 10821780)
- [3H]GR 113808 (antagonist; pKd 9.0-9.3; rat; PMID 8813606, 9225293)
- [3H]RS 57639 (antagonist, selective; pKd 9.7; guinea pig; PMID 9225293)
- piboserod (antagonist; pKi 8.8-10.4; human; PMID 15466450, 11504648, 9351641)